methacrylaldehyde (part 2 of 27)
Homo sapiens, Comparative Toxicogenomics Database, MeSH C039175

- [Air Pollutants results in increased abundance of [Acrolein co-treated with methacrylaldehyde co-treated with alpha-pinene co-treated with Ozone]] which results in decreased expression of AMPD2 mRNA (PMID 32699268)
- [Acrolein co-treated with methacrylaldehyde co-treated with alpha-pinene co-treated with Ozone] results in increased oxidation of AMZ2 mRNA (PMID 32699268)
- [Air Pollutants results in increased abundance of [Acrolein co-treated with methacrylaldehyde co-treated with alpha-pinene co-treated with Ozone]] which results in increased oxidation of AMZ2 mRNA (PMID 32699268)
- [Acrolein co-treated with methacrylaldehyde co-treated with alpha-pinene co-treated with Ozone] results in increased expression of ANAPC11 mRNA (PMID 32699268)
- [Air Pollutants results in increased abundance of [Acrolein co-treated with methacrylaldehyde co-treated with alpha-pinene co-treated with Ozone]] which results in increased expression of ANAPC11 mRNA (PMID 32699268)
- [Acrolein co-treated with methacrylaldehyde co-treated with alpha-pinene co-treated with Ozone] results in increased oxidation of ANGPTL4 mRNA (PMID 32699268)
- [Air Pollutants results in increased abundance of [Acrolein co-treated with methacrylaldehyde co-treated with alpha-pinene co-treated with Ozone]] which results in increased oxidation of ANGPTL4 mRNA (PMID 32699268)
- [Acrolein co-treated with methacrylaldehyde co-treated with alpha-pinene co-treated with Ozone] results in increased oxidation of ANKFY1 mRNA (PMID 32699268)
- [Air Pollutants results in increased abundance of [Acrolein co-treated with methacrylaldehyde co-treated with alpha-pinene co-treated with Ozone]] which results in increased oxidation of ANKFY1 mRNA (PMID 32699268)
- [Acrolein co-treated with methacrylaldehyde co-treated with alpha-pinene co-treated with Ozone] results in increased oxidation of ANKHD1 mRNA (PMID 32699268)
- [Acrolein co-treated with methacrylaldehyde co-treated with Ozone] results in increased oxidation of ANKHD1 mRNA (PMID 32845096)
- [Air Pollutants results in increased abundance of [Acrolein co-treated with methacrylaldehyde co-treated with alpha-pinene co-treated with Ozone]] which results in increased oxidation of ANKHD1 mRNA (PMID 32699268)
- [Acrolein co-treated with methacrylaldehyde co-treated with alpha-pinene co-treated with Ozone] affects the expression of and affects the oxidation of ANKRD11 mRNA (PMID 32699268)
- [Air Pollutants results in increased abundance of [Acrolein co-treated with methacrylaldehyde co-treated with alpha-pinene co-treated with Ozone]] which affects the expression of and affects the oxidation of ANKRD11 mRNA (PMID 32699268)
- [Acrolein co-treated with methacrylaldehyde co-treated with alpha-pinene co-treated with Ozone] results in increased expression of ANO6 mRNA (PMID 32699268)
- [Air Pollutants results in increased abundance of [Acrolein co-treated with methacrylaldehyde co-treated with alpha-pinene co-treated with Ozone]] which results in increased expression of ANO6 mRNA (PMID 32699268)
- [Acrolein co-treated with methacrylaldehyde co-treated with alpha-pinene co-treated with Ozone] results in increased expression of ANTXR1 mRNA (PMID 32699268)
- [Air Pollutants results in increased abundance of [Acrolein co-treated with methacrylaldehyde co-treated with alpha-pinene co-treated with Ozone]] which results in increased expression of ANTXR1 mRNA (PMID 32699268)
- [Acrolein co-treated with methacrylaldehyde co-treated with alpha-pinene co-treated with Ozone] results in decreased expression of ANXA1 mRNA (PMID 32699268)
- [Air Pollutants results in increased abundance of [Acrolein co-treated with methacrylaldehyde co-treated with alpha-pinene co-treated with Ozone]] which results in decreased expression of ANXA1 mRNA (PMID 32699268)
- [Acrolein co-treated with methacrylaldehyde co-treated with alpha-pinene co-treated with Ozone] results in increased expression of AOPEP mRNA (PMID 32699268)
- [Air Pollutants results in increased abundance of [Acrolein co-treated with methacrylaldehyde co-treated with alpha-pinene co-treated with Ozone]] which results in increased expression of AOPEP mRNA (PMID 32699268)
- [Acrolein co-treated with methacrylaldehyde co-treated with alpha-pinene co-treated with Ozone] results in increased oxidation of AP1AR mRNA (PMID 32699268)
- [Air Pollutants results in increased abundance of [Acrolein co-treated with methacrylaldehyde co-treated with alpha-pinene co-treated with Ozone]] which results in increased oxidation of AP1AR mRNA (PMID 32699268)
- [Acrolein co-treated with methacrylaldehyde co-treated with alpha-pinene co-treated with Ozone] results in increased oxidation of AP1B1 mRNA (PMID 32699268)
- [Air Pollutants results in increased abundance of [Acrolein co-treated with methacrylaldehyde co-treated with alpha-pinene co-treated with Ozone]] which results in increased oxidation of AP1B1 mRNA (PMID 32699268)
- [Acrolein co-treated with methacrylaldehyde co-treated with alpha-pinene co-treated with Ozone] results in increased oxidation of AP1G1 mRNA (PMID 32699268)
- [Air Pollutants results in increased abundance of [Acrolein co-treated with methacrylaldehyde co-treated with alpha-pinene co-treated with Ozone]] which results in increased oxidation of AP1G1 mRNA (PMID 32699268)
- [Acrolein co-treated with methacrylaldehyde co-treated with alpha-pinene co-treated with Ozone] results in increased oxidation of AP1G2 mRNA (PMID 32699268)
- [Air Pollutants results in increased abundance of [Acrolein co-treated with methacrylaldehyde co-treated with alpha-pinene co-treated with Ozone]] which results in increased oxidation of AP1G2 mRNA (PMID 32699268)
- [Acrolein co-treated with methacrylaldehyde co-treated with alpha-pinene co-treated with Ozone] results in increased oxidation of AP1S1 mRNA (PMID 32699268)
- [Air Pollutants results in increased abundance of [Acrolein co-treated with methacrylaldehyde co-treated with alpha-pinene co-treated with Ozone]] which results in increased oxidation of AP1S1 mRNA (PMID 32699268)
- [Acrolein co-treated with methacrylaldehyde co-treated with alpha-pinene co-treated with Ozone] results in increased oxidation of AP2A1 mRNA (PMID 32699268)
- [Air Pollutants results in increased abundance of [Acrolein co-treated with methacrylaldehyde co-treated with alpha-pinene co-treated with Ozone]] which results in increased oxidation of AP2A1 mRNA (PMID 32699268)
- [Acrolein co-treated with methacrylaldehyde co-treated with alpha-pinene co-treated with Ozone] results in increased oxidation of AP2A2 mRNA (PMID 32699268)
- [Air Pollutants results in increased abundance of [Acrolein co-treated with methacrylaldehyde co-treated with alpha-pinene co-treated with Ozone]] which results in increased oxidation of AP2A2 mRNA (PMID 32699268)
- [Acrolein co-treated with methacrylaldehyde co-treated with Ozone] results in increased oxidation of AP2B1 mRNA (PMID 32845096)
- [Acrolein co-treated with methacrylaldehyde co-treated with alpha-pinene co-treated with Ozone] results in increased oxidation of AP2M1 mRNA (PMID 32699268)
- [Acrolein co-treated with methacrylaldehyde co-treated with Ozone] results in increased oxidation of AP2M1 mRNA (PMID 32845096)
- [Air Pollutants results in increased abundance of [Acrolein co-treated with methacrylaldehyde co-treated with alpha-pinene co-treated with Ozone]] which results in increased oxidation of AP2M1 mRNA (PMID 32699268)
- [Acrolein co-treated with methacrylaldehyde co-treated with alpha-pinene co-treated with Ozone] results in increased oxidation of AP3D1 mRNA (PMID 32699268)
- [Air Pollutants results in increased abundance of [Acrolein co-treated with methacrylaldehyde co-treated with alpha-pinene co-treated with Ozone]] which results in increased oxidation of AP3D1 mRNA (PMID 32699268)
- [Acrolein co-treated with methacrylaldehyde co-treated with alpha-pinene co-treated with Ozone] affects the expression of AP5Z1 mRNA (PMID 32699268)
- [Air Pollutants results in increased abundance of [Acrolein co-treated with methacrylaldehyde co-treated with alpha-pinene co-treated with Ozone]] which affects the expression of AP5Z1 mRNA (PMID 32699268)
- [Acrolein co-treated with methacrylaldehyde co-treated with alpha-pinene co-treated with Ozone] results in decreased expression of APBB2 mRNA (PMID 32699268)
- [Air Pollutants results in increased abundance of [Acrolein co-treated with methacrylaldehyde co-treated with alpha-pinene co-treated with Ozone]] which results in decreased expression of APBB2 mRNA (PMID 32699268)
- [Acrolein co-treated with methacrylaldehyde co-treated with alpha-pinene co-treated with Ozone] results in increased expression of APBB3 mRNA (PMID 32699268)
- [Air Pollutants results in increased abundance of [Acrolein co-treated with methacrylaldehyde co-treated with alpha-pinene co-treated with Ozone]] which results in increased expression of APBB3 mRNA (PMID 32699268)
- [Acrolein co-treated with methacrylaldehyde co-treated with Ozone] results in increased oxidation of API5 mRNA (PMID 32845096)
- [Acrolein co-treated with methacrylaldehyde co-treated with alpha-pinene co-treated with Ozone] results in increased oxidation of APLP2 mRNA (PMID 32699268)
- [Air Pollutants results in increased abundance of [Acrolein co-treated with methacrylaldehyde co-treated with alpha-pinene co-treated with Ozone]] which results in increased oxidation of APLP2 mRNA (PMID 32699268)
- [Acrolein co-treated with methacrylaldehyde co-treated with alpha-pinene co-treated with Ozone] results in decreased expression of APOL3 mRNA (PMID 32699268)
- [Acrolein co-treated with methacrylaldehyde co-treated with Ozone] results in decreased expression of APOL3 mRNA (PMID 32845096)
- [Air Pollutants results in increased abundance of [Acrolein co-treated with methacrylaldehyde co-treated with alpha-pinene co-treated with Ozone]] which results in decreased expression of APOL3 mRNA (PMID 32699268)
- [Acrolein co-treated with methacrylaldehyde co-treated with alpha-pinene co-treated with Ozone] results in decreased expression of APOLD1 mRNA (PMID 32699268)
- [Air Pollutants results in increased abundance of [Acrolein co-treated with methacrylaldehyde co-treated with alpha-pinene co-treated with Ozone]] which results in decreased expression of APOLD1 mRNA (PMID 32699268)
- [Acrolein co-treated with methacrylaldehyde co-treated with alpha-pinene co-treated with Ozone] results in increased expression of and results in increased oxidation of APP mRNA (PMID 32699268)
- [Acrolein co-treated with methacrylaldehyde co-treated with Ozone] results in increased oxidation of APP mRNA (PMID 32845096)
- [Air Pollutants results in increased abundance of [Acrolein co-treated with methacrylaldehyde co-treated with alpha-pinene co-treated with Ozone]] which results in increased expression of and results in increased oxidation of APP mRNA (PMID 32699268)
- [Acrolein co-treated with methacrylaldehyde co-treated with alpha-pinene co-treated with Ozone] results in increased oxidation of APTX mRNA (PMID 32699268)
- [Air Pollutants results in increased abundance of [Acrolein co-treated with methacrylaldehyde co-treated with alpha-pinene co-treated with Ozone]] which results in increased oxidation of APTX mRNA (PMID 32699268)
- [Acrolein co-treated with methacrylaldehyde co-treated with alpha-pinene co-treated with Ozone] results in increased oxidation of AR mRNA (PMID 32699268)
- [Air Pollutants results in increased abundance of [Acrolein co-treated with methacrylaldehyde co-treated with alpha-pinene co-treated with Ozone]] which results in increased oxidation of AR mRNA (PMID 32699268)
- [Acrolein co-treated with methacrylaldehyde co-treated with alpha-pinene co-treated with Ozone] results in decreased expression of and results in increased oxidation of ARAP1 mRNA (PMID 32699268)
- [Air Pollutants results in increased abundance of [Acrolein co-treated with methacrylaldehyde co-treated with alpha-pinene co-treated with Ozone]] which results in decreased expression of and results in increased oxidation of ARAP1 mRNA (PMID 32699268)
- [Acrolein co-treated with methacrylaldehyde co-treated with alpha-pinene co-treated with Ozone] results in increased oxidation of ARCN1 mRNA (PMID 32699268)
- [Air Pollutants results in increased abundance of [Acrolein co-treated with methacrylaldehyde co-treated with alpha-pinene co-treated with Ozone]] which results in increased oxidation of ARCN1 mRNA (PMID 32699268)
- [Acrolein co-treated with methacrylaldehyde co-treated with alpha-pinene co-treated with Ozone] results in increased expression of AREL1 mRNA (PMID 32699268)
- [Acrolein co-treated with methacrylaldehyde co-treated with Ozone] results in increased expression of AREL1 mRNA (PMID 32845096)
- [Air Pollutants results in increased abundance of [Acrolein co-treated with methacrylaldehyde co-treated with alpha-pinene co-treated with Ozone]] which results in increased expression of AREL1 mRNA (PMID 32699268)
- [Acrolein co-treated with methacrylaldehyde co-treated with alpha-pinene co-treated with Ozone] results in increased expression of and results in increased oxidation of ARFGAP2 mRNA (PMID 32699268)
- [Air Pollutants results in increased abundance of [Acrolein co-treated with methacrylaldehyde co-treated with alpha-pinene co-treated with Ozone]] which results in increased expression of and results in increased oxidation of ARFGAP2 mRNA (PMID 32699268)
- [Acrolein co-treated with methacrylaldehyde co-treated with alpha-pinene co-treated with Ozone] results in increased oxidation of ARFGAP3 mRNA (PMID 32699268)
- [Air Pollutants results in increased abundance of [Acrolein co-treated with methacrylaldehyde co-treated with alpha-pinene co-treated with Ozone]] which results in increased oxidation of ARFGAP3 mRNA (PMID 32699268)
- [Acrolein co-treated with methacrylaldehyde co-treated with alpha-pinene co-treated with Ozone] results in increased oxidation of ARFGEF1 mRNA (PMID 32699268)
- [Air Pollutants results in increased abundance of [Acrolein co-treated with methacrylaldehyde co-treated with alpha-pinene co-treated with Ozone]] which results in increased oxidation of ARFGEF1 mRNA (PMID 32699268)
- [Acrolein co-treated with methacrylaldehyde co-treated with alpha-pinene co-treated with Ozone] results in decreased expression of ARFIP1 mRNA (PMID 32699268)
- [Air Pollutants results in increased abundance of [Acrolein co-treated with methacrylaldehyde co-treated with alpha-pinene co-treated with Ozone]] which results in decreased expression of ARFIP1 mRNA (PMID 32699268)
- [Acrolein co-treated with methacrylaldehyde co-treated with alpha-pinene co-treated with Ozone] results in increased expression of ARFIP2 mRNA (PMID 32699268)
- [Air Pollutants results in increased abundance of [Acrolein co-treated with methacrylaldehyde co-treated with alpha-pinene co-treated with Ozone]] which results in increased expression of ARFIP2 mRNA (PMID 32699268)
- [Acrolein co-treated with methacrylaldehyde co-treated with alpha-pinene co-treated with Ozone] results in increased oxidation of ARHGAP19 mRNA (PMID 32699268)
- [Air Pollutants results in increased abundance of [Acrolein co-treated with methacrylaldehyde co-treated with alpha-pinene co-treated with Ozone]] which results in increased oxidation of ARHGAP19 mRNA (PMID 32699268)
- [Acrolein co-treated with methacrylaldehyde co-treated with Ozone] results in increased oxidation of ARHGAP21 mRNA (PMID 32845096)
- [Acrolein co-treated with methacrylaldehyde co-treated with alpha-pinene co-treated with Ozone] results in decreased expression of ARHGAP23 mRNA (PMID 32699268)
- [Air Pollutants results in increased abundance of [Acrolein co-treated with methacrylaldehyde co-treated with alpha-pinene co-treated with Ozone]] which results in decreased expression of ARHGAP23 mRNA (PMID 32699268)
- [Acrolein co-treated with methacrylaldehyde co-treated with alpha-pinene co-treated with Ozone] results in increased oxidation of ARHGAP26 mRNA (PMID 32699268)
- [Air Pollutants results in increased abundance of [Acrolein co-treated with methacrylaldehyde co-treated with alpha-pinene co-treated with Ozone]] which results in increased oxidation of ARHGAP26 mRNA (PMID 32699268)
- [Acrolein co-treated with methacrylaldehyde co-treated with alpha-pinene co-treated with Ozone] results in increased oxidation of ARHGDIB mRNA (PMID 32699268)
- [Air Pollutants results in increased abundance of [Acrolein co-treated with methacrylaldehyde co-treated with alpha-pinene co-treated with Ozone]] which results in increased oxidation of ARHGDIB mRNA (PMID 32699268)
- [Acrolein co-treated with methacrylaldehyde co-treated with alpha-pinene co-treated with Ozone] results in increased oxidation of ARHGEF16 mRNA (PMID 32699268)
- [Air Pollutants results in increased abundance of [Acrolein co-treated with methacrylaldehyde co-treated with alpha-pinene co-treated with Ozone]] which results in increased oxidation of ARHGEF16 mRNA (PMID 32699268)
- [Acrolein co-treated with methacrylaldehyde co-treated with alpha-pinene co-treated with Ozone] results in decreased expression of ARHGEF9 mRNA (PMID 32699268)
- [Air Pollutants results in increased abundance of [Acrolein co-treated with methacrylaldehyde co-treated with alpha-pinene co-treated with Ozone]] which results in decreased expression of ARHGEF9 mRNA (PMID 32699268)
- [Acrolein co-treated with methacrylaldehyde co-treated with alpha-pinene co-treated with Ozone] results in increased oxidation of ARID1B mRNA (PMID 32699268)
- [Air Pollutants results in increased abundance of [Acrolein co-treated with methacrylaldehyde co-treated with alpha-pinene co-treated with Ozone]] which results in increased oxidation of ARID1B mRNA (PMID 32699268)
- [Acrolein co-treated with methacrylaldehyde co-treated with alpha-pinene co-treated with Ozone] results in increased expression of ARID4B mRNA (PMID 32699268)
- [Acrolein co-treated with methacrylaldehyde co-treated with Ozone] results in increased expression of ARID4B mRNA (PMID 32845096)
- [Air Pollutants results in increased abundance of [Acrolein co-treated with methacrylaldehyde co-treated with alpha-pinene co-treated with Ozone]] which results in increased expression of ARID4B mRNA (PMID 32699268)
- [Acrolein co-treated with methacrylaldehyde co-treated with alpha-pinene co-treated with Ozone] results in decreased expression of ARID5A mRNA (PMID 32699268)
- [Air Pollutants results in increased abundance of [Acrolein co-treated with methacrylaldehyde co-treated with alpha-pinene co-treated with Ozone]] which results in decreased expression of ARID5A mRNA (PMID 32699268)
- [Acrolein co-treated with methacrylaldehyde co-treated with alpha-pinene co-treated with Ozone] results in increased expression of ARIH2 mRNA (PMID 32699268)
- [Air Pollutants results in increased abundance of [Acrolein co-treated with methacrylaldehyde co-treated with alpha-pinene co-treated with Ozone]] which results in increased expression of ARIH2 mRNA (PMID 32699268)
- [Acrolein co-treated with methacrylaldehyde co-treated with alpha-pinene co-treated with Ozone] results in decreased expression of ARL5B mRNA (PMID 32699268)
- [Air Pollutants results in increased abundance of [Acrolein co-treated with methacrylaldehyde co-treated with alpha-pinene co-treated with Ozone]] which results in decreased expression of ARL5B mRNA (PMID 32699268)
- [Acrolein co-treated with methacrylaldehyde co-treated with alpha-pinene co-treated with Ozone] results in increased expression of ARL6IP4 mRNA (PMID 32699268)
- [Air Pollutants results in increased abundance of [Acrolein co-treated with methacrylaldehyde co-treated with alpha-pinene co-treated with Ozone]] which results in increased expression of ARL6IP4 mRNA (PMID 32699268)
- [Acrolein co-treated with methacrylaldehyde co-treated with alpha-pinene co-treated with Ozone] results in increased oxidation of ARL8B mRNA (PMID 32699268)
- [Air Pollutants results in increased abundance of [Acrolein co-treated with methacrylaldehyde co-treated with alpha-pinene co-treated with Ozone]] which results in increased oxidation of ARL8B mRNA (PMID 32699268)
- [Acrolein co-treated with methacrylaldehyde co-treated with alpha-pinene co-treated with Ozone] results in decreased expression of ARMCX2 mRNA (PMID 32699268)
- [Air Pollutants results in increased abundance of [Acrolein co-treated with methacrylaldehyde co-treated with alpha-pinene co-treated with Ozone]] which results in decreased expression of ARMCX2 mRNA (PMID 32699268)
- [Acrolein co-treated with methacrylaldehyde co-treated with alpha-pinene co-treated with Ozone] results in decreased expression of ARNT mRNA (PMID 32699268)
- [Acrolein co-treated with methacrylaldehyde co-treated with Ozone] results in increased expression of ARNT mRNA (PMID 32845096)
- [Air Pollutants results in increased abundance of [Acrolein co-treated with methacrylaldehyde co-treated with alpha-pinene co-treated with Ozone]] which results in decreased expression of ARNT mRNA (PMID 32699268)
- [Acrolein co-treated with methacrylaldehyde co-treated with alpha-pinene co-treated with Ozone] results in increased oxidation of ARPC1B mRNA (PMID 32699268)
- [Acrolein co-treated with methacrylaldehyde co-treated with Ozone] results in increased oxidation of ARPC1B mRNA (PMID 32845096)
- [Air Pollutants results in increased abundance of [Acrolein co-treated with methacrylaldehyde co-treated with alpha-pinene co-treated with Ozone]] which results in increased oxidation of ARPC1B mRNA (PMID 32699268)
- [Acrolein co-treated with methacrylaldehyde co-treated with alpha-pinene co-treated with Ozone] results in decreased expression of ARPC5L mRNA (PMID 32699268)
- [Air Pollutants results in increased abundance of [Acrolein co-treated with methacrylaldehyde co-treated with alpha-pinene co-treated with Ozone]] which results in decreased expression of ARPC5L mRNA (PMID 32699268)
- [Acrolein co-treated with methacrylaldehyde co-treated with alpha-pinene co-treated with Ozone] results in increased oxidation of ARPIN-AP3S2 mRNA (PMID 32699268)
- [Air Pollutants results in increased abundance of [Acrolein co-treated with methacrylaldehyde co-treated with alpha-pinene co-treated with Ozone]] which results in increased oxidation of ARPIN-AP3S2 mRNA (PMID 32699268)
- [Acrolein co-treated with methacrylaldehyde co-treated with alpha-pinene co-treated with Ozone] results in increased expression of ARPP19 mRNA (PMID 32699268)
- [Air Pollutants results in increased abundance of [Acrolein co-treated with methacrylaldehyde co-treated with alpha-pinene co-treated with Ozone]] which results in increased expression of ARPP19 mRNA (PMID 32699268)
- [Acrolein co-treated with methacrylaldehyde co-treated with alpha-pinene co-treated with Ozone] results in increased oxidation of ARRB2 mRNA (PMID 32699268)
- [Air Pollutants results in increased abundance of [Acrolein co-treated with methacrylaldehyde co-treated with alpha-pinene co-treated with Ozone]] which results in increased oxidation of ARRB2 mRNA (PMID 32699268)
- [Acrolein co-treated with methacrylaldehyde co-treated with alpha-pinene co-treated with Ozone] results in increased expression of and results in increased oxidation of ARVCF mRNA (PMID 32699268)
- [Acrolein co-treated with methacrylaldehyde co-treated with Ozone] results in increased oxidation of ARVCF mRNA (PMID 32845096)
- [Air Pollutants results in increased abundance of [Acrolein co-treated with methacrylaldehyde co-treated with alpha-pinene co-treated with Ozone]] which results in increased expression of and results in increased oxidation of ARVCF mRNA (PMID 32699268)
- [Acrolein co-treated with methacrylaldehyde co-treated with alpha-pinene co-treated with Ozone] results in increased expression of ASAH1 mRNA (PMID 32699268)
- [Air Pollutants results in increased abundance of [Acrolein co-treated with methacrylaldehyde co-treated with alpha-pinene co-treated with Ozone]] which results in increased expression of ASAH1 mRNA (PMID 32699268)
- [Acrolein co-treated with methacrylaldehyde co-treated with Ozone] results in decreased expression of ASAP1 mRNA (PMID 32845096)
- [Acrolein co-treated with methacrylaldehyde co-treated with alpha-pinene co-treated with Ozone] results in decreased expression of ASB1 mRNA (PMID 32699268)
- [Air Pollutants results in increased abundance of [Acrolein co-treated with methacrylaldehyde co-treated with alpha-pinene co-treated with Ozone]] which results in decreased expression of ASB1 mRNA (PMID 32699268)
- [Acrolein co-treated with methacrylaldehyde co-treated with alpha-pinene co-treated with Ozone] results in increased oxidation of ASNSD1 mRNA (PMID 32699268)
- [Air Pollutants results in increased abundance of [Acrolein co-treated with methacrylaldehyde co-treated with alpha-pinene co-treated with Ozone]] which results in increased oxidation of ASNSD1 mRNA (PMID 32699268)
- [Acrolein co-treated with methacrylaldehyde co-treated with alpha-pinene co-treated with Ozone] results in decreased expression of ATAD3A mRNA (PMID 32699268)
- [Air Pollutants results in increased abundance of [Acrolein co-treated with methacrylaldehyde co-treated with alpha-pinene co-treated with Ozone]] which results in decreased expression of ATAD3A mRNA (PMID 32699268)
- [Acrolein co-treated with methacrylaldehyde co-treated with alpha-pinene co-treated with Ozone] results in decreased expression of ATE1 mRNA (PMID 32699268)
- [Acrolein co-treated with methacrylaldehyde co-treated with Ozone] results in decreased expression of ATE1 mRNA (PMID 32845096)
- [Air Pollutants results in increased abundance of [Acrolein co-treated with methacrylaldehyde co-treated with alpha-pinene co-treated with Ozone]] which results in decreased expression of ATE1 mRNA (PMID 32699268)
- [Acrolein co-treated with methacrylaldehyde co-treated with alpha-pinene co-treated with Ozone] results in increased oxidation of ATF2 mRNA (PMID 32699268)
- [Air Pollutants results in increased abundance of [Acrolein co-treated with methacrylaldehyde co-treated with alpha-pinene co-treated with Ozone]] which results in increased oxidation of ATF2 mRNA (PMID 32699268)
- [Acrolein co-treated with methacrylaldehyde co-treated with alpha-pinene co-treated with Ozone] results in increased oxidation of ATF7IP mRNA (PMID 32699268)
- [Air Pollutants results in increased abundance of [Acrolein co-treated with methacrylaldehyde co-treated with alpha-pinene co-treated with Ozone]] which results in increased oxidation of ATF7IP mRNA (PMID 32699268)
- [Acrolein co-treated with methacrylaldehyde co-treated with alpha-pinene co-treated with Ozone] results in increased oxidation of ATG14 mRNA (PMID 32699268)
- [Air Pollutants results in increased abundance of [Acrolein co-treated with methacrylaldehyde co-treated with alpha-pinene co-treated with Ozone]] which results in increased oxidation of ATG14 mRNA (PMID 32699268)
- [Acrolein co-treated with methacrylaldehyde co-treated with alpha-pinene co-treated with Ozone] results in decreased expression of ATG16L2 mRNA (PMID 32699268)
- [Air Pollutants results in increased abundance of [Acrolein co-treated with methacrylaldehyde co-treated with alpha-pinene co-treated with Ozone]] which results in decreased expression of ATG16L2 mRNA (PMID 32699268)
- [Acrolein co-treated with methacrylaldehyde co-treated with alpha-pinene co-treated with Ozone] results in decreased expression of ATG2A mRNA (PMID 32699268)
- [Air Pollutants results in increased abundance of [Acrolein co-treated with methacrylaldehyde co-treated with alpha-pinene co-treated with Ozone]] which results in decreased expression of ATG2A mRNA (PMID 32699268)
- [Acrolein co-treated with methacrylaldehyde co-treated with alpha-pinene co-treated with Ozone] results in increased oxidation of ATG4B mRNA (PMID 32699268)
- [Air Pollutants results in increased abundance of [Acrolein co-treated with methacrylaldehyde co-treated with alpha-pinene co-treated with Ozone]] which results in increased oxidation of ATG4B mRNA (PMID 32699268)
- [Acrolein co-treated with methacrylaldehyde co-treated with alpha-pinene co-treated with Ozone] results in decreased expression of ATG5 mRNA (PMID 32699268)
- [Acrolein co-treated with methacrylaldehyde co-treated with Ozone] results in decreased expression of ATG5 mRNA (PMID 32845096)
- [Air Pollutants results in increased abundance of [Acrolein co-treated with methacrylaldehyde co-treated with alpha-pinene co-treated with Ozone]] which results in decreased expression of ATG5 mRNA (PMID 32699268)
- [Acrolein co-treated with methacrylaldehyde co-treated with alpha-pinene co-treated with Ozone] results in increased expression of ATL3 mRNA (PMID 32699268)
- [Air Pollutants results in increased abundance of [Acrolein co-treated with methacrylaldehyde co-treated with alpha-pinene co-treated with Ozone]] which results in increased expression of ATL3 mRNA (PMID 32699268)
- [Acrolein co-treated with methacrylaldehyde co-treated with alpha-pinene co-treated with Ozone] results in increased oxidation of ATM mRNA (PMID 32699268)
